Relations of Homo sapiens PPIL2 in Comparative Toxicogenomics Database, through Pathway Commons
Pathway Commons computed the links between genes from records about chemicals. Many just mean that two genes share a chemical or a treatment in the cited papers.

PPIL2 has its expression controlled by NOG [PMID 27188386].
PPIL2 is affected by (-)-epigallocatechin 3-gallate [PMID 22079256]; Arsenic [PMID 25304211]; Selenium [PMID 19244175]; acrolein [PMID 32699268]; acrylamide [PMID 32763439]; aflatoxin B1 [PMID 30157460]; alpha-pinene [PMID 32699268]; atrazine [PMID 22378314]; benzo[a]pyrene [PMID 27901495]; bisphenol A [PMID 25181051, 36232920]; cobalt dichloride [PMID 19320972]; dicrotophos [PMID 28302478]; dorsomorphin [PMID 27188386]; mercury dibromide [PMID 26272509, 27188386]; methotrexate [PMID 25339124]; methylmercury chloride [PMID 28001369]; ozone [PMID 32699268]; p-chloromercuribenzoic acid [PMID 26272509, 27188386]; potassium chromate [PMID 22079256]; thimerosal [PMID 27188386]; volatile organic compound [PMID 32699268].